Organism: Homo sapiens
Source: UniProt tissue, tissue

Members (3):
FH, PNP, XPO7

Category: Red blood cells (cytoplasm) of patients with hereditary non-spherocytic hemolytic anemia of unknown etiology